SH2D6 (Homo sapiens): relations recorded in Comparative Toxicogenomics Database

SH2D6 is affected by 17beta-estradiol [PMID 31614463]; 4,4'-sulfonyldiphenol [PMID 30616060]; Resveratrol [PMID 23557933]; S-(1,2-dichlorovinyl)-L-cysteine [PMID 35811015]; benzo[a]pyrene [PMID 27901495]; bisphenol A [PMID 31601247]; fulvestrant [PMID 31601247]; lipopolysaccharide [PMID 35811015]; paracetamol [PMID 22230336]; propanal [PMID 26079696]; valproic acid [PMID 29154799].